SLC26A10P (Homo sapiens): relations recorded in Comparative Toxicogenomics Database
Pathway Commons computed the links between genes from records about chemicals. Many just mean that two genes share a chemical or a treatment in the cited papers.

SLC26A10P is affected by 4,4'-sulfonyldiphenol [PMID 27685785]; Arsenic Trioxide [PMID 22521957]; CGP 52608 [PMID 28238834]; aflatoxin B1 [PMID 30157460]; all-trans-retinoic acid [PMID 17218384]; aristolochic acid A [PMID 33212167]; benzo[a]pyrene [PMID 27901495]; bis(2-ethylhexyl) phthalate [PMID 31163220]; bisphenol A [PMID 27685785, 33670352]; cadmium atom [PMID 24376830]; polychlorobiphenyl [PMID 21334430]; sodium arsenite [PMID 28589171]; tris(2-butoxyethyl) phosphate [PMID 29024780].
SLC26A10P is in a complex with RORA.